Pathway: LPS lipid A biosynthesis
Organism: Clostridium botulinum (strain Loch Maree / Type A3)

Class: Bacterial outer membrane biogenesis

Member: Bifunctional protein GlmU, gene glmU (CLK_3014), UniProt B1KTE7, EC 2.7.7.23, 2.3.1.157
  alpha-D-glucosamine 1-phosphate + acetyl-CoA = N-acetyl-alpha-D-glucosamine 1-phosphate + CoA + H(+) [RHEA:13725]
  N-acetyl-alpha-D-glucosamine 1-phosphate + UTP + H(+) = UDP-N-acetyl-alpha-D-glucosamine + diphosphate [RHEA:13509]
  Cofactors: Mg(2+)
  Location: Cytoplasm
  Evidence for the pathway: by sequence model
